Candidate Homo sapiens genes, from OCR of the figure and alias matching: NEFH, PRPH, ID2, NEFM, MAPK3, MT1F, NR4A2, CDKN1C, SOD1, CS, POLR2A, NTM, TAX1BP1, SNCA, SDCBP, CAPZA2, SNAP25, GDI1, LCP1, PCP4, RHOB, RHO, RDX, GPNMB, SCIN, TAC1, ERMN, GNAS, MAG

Caption: Figure 2. The highest scoring gene network based on classification of DE genes from elk brain tissues (brain, midbrain and thalamus) using the Ingenuity Pathway Analysis. The shape of the node indicates the major function of the protein and a line denotes binding of the products of the two genes. The genes in bold have been validated by qRT-PCR.
Paper: Gene expression alterations in Rocky Mountain elk infected with chronic wasting disease. Urmila Basu, et al. Prion. 2012 Jul 1;6(3):282-301. PMC3399530, F2
Pathway figure: Gene expression alterations in Rocky Mountain elk infected with chronic wasting disease
